MNXR203304: reaction in the MetaNetX namespace

Reaction: holo-[ACP] (MNXM1091285) + acetyl-CoA (MNXM1104266) + 5 AH2 (MNXM1105763) + 8 malonyl-CoA (MNXM1106093) + 8 NADPH (MNXM738702) = 8 CO2 (MNXM13) + (3R)-hydroxyoctadeca-4,10-dienoyl-[ACP] (MNXM1563461) + 5 A (MNXM35) + 8 NADP(+) (MNXM5) + 9 CoA (MNXM727276) + 7 H2O (WATER)
Not balanced or not checked.

The same reaction in each source database:
- Rhea 81147: holo-[ACP] + 8 malonyl-CoA + acetyl-CoA + 5 AH2 + 8 NADPH + 16 H(+) = (3R)-hydroxyoctadeca-4,10-dienoyl-[ACP] + 5 A + 8 CO2 + 8 NADP(+) + 9 CoA + 7 H2O
